Possible Homo sapiens genes, matched automatically to the figure's text: MPI, SRF, RAF1, MOS, SPN, JUN, ELK1, LTK, TRAF2, FAS, DAXX, MAX, CD14, ECSIT, TRAF6, NLK, EGF, PGF, BAS, INA, FAT4, TNF, TAB2

Caption: A, B) Functional analyses of target genes of the differentially expressed miRNAs in MAPK signal pathway. KEGG analyses show that target genes of the differentially expressed miRNAs participate in the MAPK signal pathway. Red stars indicate the target genes involved in this signal pathway, green boxes represent the molecules in the signal pathway of molecules, and arrows indicate the interaction between them.
Paper: Screening of Target Genes and Regulatory Function of miRNAs as Prognostic Indicators for Prostate Cancer. Zhang Xiaoli, et al. Med Sci Monit. 2015;21:3748-3759. PMC4671457, F5
Pathway figure: A, B) Functional analyses of target genes of the differentially expressed miRNAs in MAPK signal pathway
